# Dolasetron
KEGG compound C07866

Properties:
  Formula: C19H20N2O3
  Exact mass: 324.1474
  Mol weight: 324.37

Comment:
  Same as: D07867

Cross-references:
  CAS: 115956-12-2
  PubChem: 10068
  ChEBI: 4682
  J-GLOBAL: J332.097I
